Organism: Bordetella avium (strain 197N)

Member: Phosphatidylglycerol--prolipoprotein diacylglyceryl transferase, gene lgt (BAV2897), UniProt Q2KVC1, EC 2.5.1.145
  L-cysteinyl-[prolipoprotein] + a 1,2-diacyl-sn-glycero-3-phospho-(1'-sn-glycerol) = an S-1,2-diacyl-sn-glyceryl-L-cysteinyl-[prolipoprotein] + sn-glycerol 1-phosphate + H(+) [RHEA:56712]
  Location: Cell inner membrane; Multi-pass membrane protein
  Evidence for the pathway: by sequence model

Pathway: lipoprotein biosynthesis (diacylglyceryl transfer) (protein modification) in Bordetella avium (strain 197N).
